Lincomycin Drug Metabolism Action Pathway (PW145490)

Organism: Homo sapiens
Category: Drug Action

Compounds and other labels in the diagram
Lincomycin